Organism: Mus musculus
Source: iPTMnet
Note: the organism is that of the substrates

Substrates (phosphorylation sites) (1):
- Bad (BCL2-associated agonist of cell death): T201 (PRO); PMID 14967141

Enzyme: PR:000002206
